Type: phenotype
Organism: Homo sapiens

Curated causal relations that act on it:
ACSL4 (Long-chain-fatty-acid--CoA ligase 4) up-regulates [this phenotype] (indirect).
  Evidence (PMID 27565726; Homo sapiens, pancreatic ductal adenocarcinoma cell): Overexpression of ACSL4 promotes [this phenotype]

Lipid peroxidation (phenotype) up-regulates [this phenotype].
  Evidence (PMID 37834426; Homo sapiens, pancreatic ductal adenocarcinoma cell): ROS are constantly produced in the tumor cell due to high cell metabolism, which is even higher when exposed to chemotherapy. Tumor cells have detoxifying mechanisms, such as Mn-SOD or the GSH-GPX system. However, when a threshold of ROS is exceeded in the tumor cell, the cell's antioxidant systems are overwhelmed, resulting in lipid peroxidation and, ultimately, [this phenotype]. altering the cellular ROS balance by combining oxidizing agents or with inhibitors of the main cellular detoxifiers triggers [this phenotype] in PDAC.

HMGCS1 (Hydroxymethylglutaryl-CoA synthase, cytoplasmic) down-regulates [this phenotype] (indirect).
  Evidence (PMID 36702290; Homo sapiens, nasopharyngeal carcinoma cell): In this study, we found that the prolyl 4-hydroxylase (P4H) subunit P4HA1 protects NPC cells from erastin-induced [this phenotype] by activating HMGCS1, a key enzyme in the mevalonate pathway.

Regulated entity: Ferroptosis
Identifier: SIGNOR-PH234